Text mining of the figure suggests these Homo sapiens genes: MAT2A, MAT1A, PRMT1, NDUFA13, STAT1, PIAS1

Caption: The metabolism of methionine in viral infections of hepatitis B and C. The hepatic polyamine synthesis and transsulfuration pathway activities are impaired in virus infection. Methylthioadenosine (MTA) is a sulfur-containing adenine nucleoside produced from SAM during the synthesis of polyamines, including spermine and spermidine. The level of MTA significantly decreases during the late stage of HCV infection in cells. Moreover, Met is particularly susceptible to elevated ROS levels. Upon reacting to ROS, protein-bound Met is readily oxidized to form methionine sulfoxide (Met-SO). The increased Met-SO level and Met-SO/Met ratio indicate increased oxidative stress subsequent to decrease liver function. Furthermore, the STAT-1 genes showed significant difference between HBV and HCV. Met methionine, Met-SO methionine sulfoxide, HBx the X protein of HBV, ISG interferon-stimulated gene, PP2A protein phosphatase 2A, PRMT1 protein arginine methyltransferase 1, PIAS protein inhibitor of activated STATs
Paper: Methionine metabolism in chronic liver diseases: an update on molecular mechanism and therapeutic implication. Zhanghao Li, et al. Signal Transduct Target Ther. 2020;5:280. PMC7714782, Fig. 3
Pathway figure: Metabolism of methionine in viral infections of hepatitis B and C
